Pathway: (R)-pantothenate biosynthesis
Organism: Sulfurovum sp. (strain NBC37-1)

Class: Cofactor biosynthesis

Sub-pathway: (R)-pantothenate from (R)-pantoate and beta-alanine
Step 1 of 1: Pantothenate synthetase, gene panC (SUN_0318), UniProt A6Q719, EC 6.3.2.1
  (R)-pantoate + beta-alanine + ATP = (R)-pantothenate + AMP + diphosphate + H(+) [RHEA:10912]
  Location: Cytoplasm
  Evidence for the pathway: by sequence model
